Pathway figure: Cross-talk between BR and immunity
Paper: Cross-talk of Brassinosteroid signaling in controlling growth and stress responses. Trevor Nolan, et al. Biochem J. 2017 Jul 27;474(16):2641-2661. PMC6296487, F4
Possible Homo sapiens genes, matched automatically to the figure's text: BIN2

Caption: There is multi-layer cross-talk between BR and plant immunity pathways. 1. Genetic studies indicated that BR and PAMP receptors may compete for common co-receptor BAK1, thus enabling BR repression of PTI. 2. Bacterial infection leads to phosphorylation and activation of BIK1, which activates RBOH and ROS burst to confer hypersensitive response. 3. In the nucleus, BR-activated BZR1 can inhibit PTI-mediated defense gene expression through WRKY11/15/18, HBI1 or in collaboration with WRKY40. 4. BZR1 can also function through JA and GA pathways (directly or through NAC transcription factor JUB1) to regulate fungal defense. 5. JUB1 can modulate BR and SA pathways to inhibit bacterial defense. 6. In contrast, BES1 is activated by the MAPK pathway and plays a positive role in bacterial defense, which involves MYB30, its E3 ligase MIEL1 and likely other regulators. 7. Recent studies also suggest that BR signals to activate MEK2–SIPK through BRI1 and BSK1, which in turn triggers RBOH to generate ROS to confer virus resistance. On the other branch, BES1 inhibits the expression of RBOH and thus virus resistance, mediating tradeoffs between BES1-promoted growth and virus resistance.
